Subunit: CYP3A4
Organism: Homo sapiens

Complexes listed under this subunit:
22Hydroxycholesterol_byCYP3A4: CYP3A4 x2 [CellChatDB, CellPhoneDB, PDB; PDB:7kvq, PDB:7kvh, PDB:2v0m, PDB:2j0d, PDB:7kvo, PDB:7ufe, PDB:7kvs, PDB:5te8]